Regulon: MalR2 regulon
Species: Streptococcus equi subsp. zooepidemicus MGCS10565
Database: RegPrecise 3
Biological process: Maltose utilization; Maltodextrin utilization
Effector: Maltose
Regulator family: LacI
Regulator locus tag: Sez_1462
Regulog: MalR2 - Streptococcaceae
Regulator type: Transcription factor
Size: 4 genes in 1 operons
Method: comparative genomics reconstruction; positions are relative to the first gene's start codon

Regulated operons:
- malX-amyB-amyA-malC. Site: TAACTTAAACGTTTAAGTTA at -163 (score 7.6). Genes: malX (Sez_1266): Maltose/maltodextrin ABC transporter, substrate-binding protein; amyB (Sez_1265): Neopullulanase (EC 3.2.1.135); amyA (Sez_1264): Cyclodextrin glucanotransferase( EC:2.4.1.19 ); malC (Sez_1263): Maltose/maltodextrin ABC transporter, permease protein 1.
